Natural Plant Compounds: Does Caffeine, Dipotassium Glycyrrhizinate, Curcumin, and Euphol Play Roles as Antitumoral Compounds in Glioblastoma Cell Lines?
Natural Plant Compounds: Does Caffeine, Dipotassium Glycyrrhizinate, Curcumin, and Euphol Play Roles as Antitumoral Compounds in Glioblastoma Cell Lines?. Gabriel Alves Bonafé, et al. Front Neurol. 2021;12:784330. PMC8923017, F2

(A) Caffeine arrests the cell cycle on G0/G1 phase in GBM cell lines. Normally, GO/G1 cell cycle phase is regulated by the CdkD and CdkE, which interacts with Cdk4, Cdk6 and Cdk2 forming CdkD/Cdk4,6 and CdkE/Cdk2 complexes. The CDK complexes are responsible for retinoblastoma (Rb) inactivation through phosphorylation and consequently, releasing the transcriptional factor E2F, retaining the cell cycle active. Caffeine appears to arrest the cell cycle in G0/G1 phase in GBM cell lines C6, U251, and U87MG by CDK complex inhibition. No caffeine effects were observed on S, G2, or M phases. (B) Effects of caffeine and compounds derived from caffeine on invasion/migration capacity and angiogenesis impairing in GBM cell lines. The caffeine can inhibit the IP3R3, an ER calcium receptor, which leads to a lower concentration of intracellular calcium, decreasing cell invasion and migration capacity. The rho-associated protein kinase (ROCK) cathepsin B/FAK/ERK pathway, associate with cellular invasion and migration, is also inhibited by caffeine through targeting phosphorylated p38 (p-p38) and ROCK proteins direct or by indirect inhibition through the TIMP-1 and integrins β1 (I-β1) and I-β3, leading to lower MMP-2 and MMP-9. In addition, PT93, a compound derived from CA, acts direct in the inhibition of MMP-2 and contributing to lower cellular invasion or migration capacity. In the same way, the CA derivatives FLVM/FLVZ can either inhibit IL17 and HIF-1, leading to VEGF inhibition and angiogenesis impairing. The euphol derivative (IngC), on the other hand, acts in PKC and Wnt/β-catenin (β-C) pathways, inhibiting the PDK1, leading to lower concentration of β-C, an effector protein, consequently inhibiting the tumor invasion and migration.
